Data on one enzyme class from the literature (BRENDA) (part 5 of 10)

Bronaugh, R.L.; Erwin, V. Partial purification and characterization of NADPH-linked aldehyde reductase from monkey brain (1973), J. Neurochem., 21, 809-815.
Organisms: Platyrrhini
Substrates and products: 3,4-dihydroxyphenylacetaldehyde + NADPH + H+ <=> 3,4-dihydroxyphenylethanol + NADP+; 3,4-dihydroxyphenylglycolaldehyde + NADPH <=> ? + NADP+; 5-hydroxyindoleacetaldehyde + NADPH -> ? + NADP+
Inhibitors (-): chlorpromazine; Diphenylhydantoin
KM: 6.1 mM for 3,4-dihydroxyphenylacetaldehyde; 12 mM for 3,4-dihydroxyphenylglycolaldehyde; 27 mM for 5-Hydroxyindoleacetaldehyde
Source tissue: brain (pons, medulla and midbrain)
Molecular weight: 70000 Da (gel filtration)

Reyes, E.; Erwin, V. Distribution and properties of NADPH-linked aldehyde reductases from rat brain synaptosomes (1977), Neurochem. Res., 2, 87-97.
Organisms: Rattus norvegicus
Localisation: mitochondrion
Source tissue: brain

Cash, C.; Maitre, M.; Mandel, P. Purification from human brain and some properties of two NADPH-linked aldehyde reductases which reduce succinic semialdehyde to 4-hydroxybutyrate (1979), J. Neurochem., 33, 1169-1175.
Organisms: Homo sapiens, Rattus norvegicus
Natural substrates and products: succinic semialdehyde + NADPH + H+ <=> 4-hydroxybutyrate + NADP+ [Homo sapiens, Rattus norvegicus]
Substrates and products: 3,4-dihydroxyphenylglycolaldehyde + NADPH <=> ? + NADP+ (low Km reductase) [Rattus norvegicus]; p-nitrobenzaldehyde + NADPH -> p-nitrobenzylalcohol + NADP+ [Rattus norvegicus]
KM: 0.0026 mM for p-nitrobenzaldehyde (low-Km reductase) [Rattus norvegicus]; 0.041 mM for p-nitrobenzaldehyde (high-Km reductase) [Rattus norvegicus]
Source tissue: brain [Homo sapiens, Rattus norvegicus]
Subunits: dimer [Homo sapiens]; monomer [Rattus norvegicus]; monomer (1 * 45000) [Homo sapiens]
Molecular weight: 45000 Da [Homo sapiens]; 90000 Da [Homo sapiens]

Lo, H.S.; Chang, C.J. Purification and properties of NADP-linked, alcohol dehydrogenase from Entamoeba histolytica (1982), J. Parasitol., 68, 372-377.
Organisms: Entamoeba histolytica, Homo sapiens
Substrates and products: 4-hydroxybutyrate + NADP+ <=> 4-ketobutyrate + NADPH [Homo sapiens]
Subunits: tetramer 4 * 30000, SDS-PAGE [Entamoeba histolytica]
Molecular weight: 30000 4 * 30000, SDS-PAGE [Entamoeba histolytica]; 130000 gel filtration [Entamoeba histolytica]
Organism: human []

Cromlish, J.A.; Yoshimoto, C.K.; Flynn, T.G. Purification and characterization of four NADPH-dependent aldehyde reductases from pig brain (1985), J. Neurochem., 44, 1477-1484.
Organisms: Sus scrofa
Source tissue: brain

Worrall, D.M.; Daly, A.K.; mantle, T.J. Kinetic studies on the major form of aldehyde reductase in ox kidney: a general kinetic mechanism to explain substrate-dependent mechanisms and the inhibition by anticonsulvants (1986), J. Enzyme Inhib., 1, 163-168.
Organisms: Bos taurus
Substrates and products: p-carboxybenzaldehyde + NADPH <=> p-carboxybenzyl alcohol + NADP+
Inhibitors (-): 4-carboxybenzaldehyde (uncompetitive substrate inhibition); Sodium barbitone; sodium valproate
Source tissue: kidney

Das, B.; Song, H.P.; Ansari, N.H.; Hair, G.A.; Srivastava, S.K. Purification and properties of aldose reductase and aldehyde reductase II from human lens (1987), Lens Res., 4, 309-335.
Organisms: Homo sapiens
Source tissue: lens
Purification: aldehyde reductase II
Organism: human

Das, B.; Hair, G.A.; Ansari, N.H.; Srivastava, S.K. Isolation and characterization of aldose reductase and aldehyde reductase II from bovine lens (1988), Lens Res., 5, 233-247.
Organisms: Bos taurus
Inhibitors (-): Phenobarbital
Source tissue: lens
Subunits: monomer
Molecular weight: 32000 Da (gel filtration)
pH optimum: 7 (aldehyde reductase II)

Tanimoto, T.; Ohta, M.; Tanaka, A.; Ikemoto, I.; Machida, T. Purification and characterization of human testis aldose and aldehyde reductase (1991), Int. J. Biochem., 23, 421-428.
Organisms: Homo sapiens
Substrates and products: enzyme is virtually inactive for aldo-sugars
Inhibitors (-): sodium valproate
Source tissue: testis
Subunits: monomer
Molecular weight: 38000 Da (SDS-PAGE)

Takahashi, N.; Saito, T.; Goda, Y.; Tomita, K. Characterization of microsomal NADPH-dependent aldehyde reductase from rat brain (1986), J. Biochem., 99, 513-519.
Organisms: Rattus norvegicus, Rattus norvegicus Wistar
Substrates and products: 4-nitroacetophenone + NADPH + H+ <=> 1-(4-nitrophenyl)ethanol + NADP+ [Rattus norvegicus]; 4-pyridinecarboxaldehyde + NADPH <=> 4-pyridinemethanol + NADP+ [Rattus norvegicus, Rattus norvegicus Wistar]; benzalacetone + NADPH -> ? + NADP+ [Rattus norvegicus]; enzyme from rat brain microsomes do not reduce p-pyridinecarboxaldehyde, which is a very active substrate for high-Km aldehyde reductase from rat kidney cytosol [Rattus norvegicus, Rattus norvegicus Wistar]; n-hexadecanal + NADPH + H+ <=> n-hexadecanol + NADP+ [Rattus norvegicus, Rattus norvegicus Wistar]; n-octadecanal + NADPH + H+ <=> n-octadecanol + NADP+ [Rattus norvegicus]; n-octanal + NADPH + H+ -> n-octanol + NADP+ [Rattus norvegicus, Rattus norvegicus Wistar]; p-nitrobenzaldehyde + NADPH <=> p-nitrobenzylalcohol + NADP+ [Rattus norvegicus, Rattus norvegicus Wistar]
KM: 0.03 mM for hexadecanal [Rattus norvegicus]; 0.21 mM for octanal [Rattus norvegicus]; 0.31 mM for p-nitrobenzaldehyde [Rattus norvegicus]; 1.4 mM for 4-Nitroacetophenone [Rattus norvegicus]; 2.5 mM for Benzalacetone [Rattus norvegicus]
Specific activity: 20 µmol/min/mg (p-nitrobenzaldehyde as substrate) [Rattus norvegicus]; 211 µmol/min/mg (hexadecanal as substrate) [Rattus norvegicus]
Localisation: cytosol [Rattus norvegicus]
Source tissue: brain [Rattus norvegicus]; kidney [Rattus norvegicus]; liver [Rattus norvegicus]
Molecular weight: 75000 Da [Rattus norvegicus]

Shimon, L.J.; Peretz, M.; Goihberg, E.; Burstein, Y.; Frolow, F. Thermophilic alcohol dehydrogenase from the mesophile Entamoeba histolytica: crystallization and preliminary X-ray characterization (2002), Acta Crystallogr. Sect. D, 58, 546-548.
Organisms: Entamoeba histolytica
Subunits: monomer crystallization data
Crystal structure: apo form

Valencia, E.; Rosell, A.; Larroy, C.; Farres, J.; Biosca, J.A.; Fita, I.; Pares, X.; Ochoa, W.F. Crystallization and preliminary X-ray analysis of NADP(H)-dependent alcohol dehydrogenases from Saccharomyces cerevisiae and Rana perezi (2003), Acta Crystallogr. Sect. D, 59, 334-337.
Organisms: Pelophylax perezi, Saccharomyces cerevisiae
Subunits: monomer (crystallization data) [Saccharomyces cerevisiae, Pelophylax perezi]
Crystal structure: both in presence and absence of NADP+ [Pelophylax perezi]

King, M.T. Thermodynamics of the reduction of NADP with 2-propanol catalyzed by an NADP-dependent alcohol dehydrogenase (2003), Arch. Biochem. Biophys., 410, 280-286.
Organisms: Thermoanaerobacter brockii
Reaction and mechanism: a primary alcohol + NADP+ = an aldehyde + NADPH + H+ (thermodynamics, standard electromotive force for reduction of NADP+ is -0.140 V)
Substrates and products: 2-propanol + NADP+ <=> acetone + NADPH

Larroy, C.; Fernandez, M.R.; Gonzalez, E.; Pares, X.; Biosca, J.A. Characterization of the Saccharomyces cerevisiae YMR318C (ADH6) gene product as a broad specificity NADPH-dependent alcohol dehydrogenase: relevance in aldehyde reduction (2002), Biochem. J., 361, 163-172.
Organisms: Saccharomyces cerevisiae
Substrates and products: (2E)-4-hydroxynon-2-enal + NADPH <=> (2E)-non-2-ene-1,4-diol + NADP+ (30% of activity with cinnamaldehyde); (2S)-methyl-1-butanol + NADP+ <=> (2S)-methylbutanal + NADPH (39% activity compared to cinnamyl alcohol); 1-butanol + NADP+ <=> butanal + NADPH (42% activity compared to cinnamyl alcohol); 1-hexanol + NADP+ <=> hexanal + NADPH (45% activity compared to cinnamyl alcohol); 1-octanol + NADP+ <=> octanal + NADPH (30% activity compared to cinnamyl alcohol); 1-pentanol + NADP+ <=> pentanal + NADPH (46% activity compared to cinnamyl alcohol); 1-propanol + NADP+ <=> propanal + NADPH (16% activity compared to cinnamyl alcohol); 2-(S)-methylbutanol + NADP+ <=> (2S)-2-methylbutanal + NADPH (7% of activity with cinnamyl alcohol); 2-butanol + NADP+ <=> 2-butanone + NADPH (2% of activity with cinnamyl alcohol); 2-butanol + NADP+ <=> butanone + NADPH (1% activity compared to cinnamyl alcohol); 2-methyl-1-propanol + NADP+ <=> 2-methylpropanal + NADPH (28% activity compared to cinnamyl alcohol); 2-methylbutanal + NADPH <=> 2-methyl-1-butanol + NADP+ (89% activity compared to cinnamaldehyde); 2-methylbutanal + NADPH <=> 2-methyl-1-butanol + NADP+ (92% of activity with cinnamaldehyde); 2-methylpropanal + NADPH <=> 2-methyl-1-propanol + NADP+ (63% activity compared to cinnamaldehyde); 2-methylpropanal + NADPH <=> 2-methyl-1-propanol + NADP+ (67% of activity with cinnamaldehyde); 2-methylpropanol + NADP+ <=> 2-methylpropanal + NADPH (1% of activity with cinnamyl alcohol); 2-phenylethanol + NADP+ <=> phenylacetaldehyde + NADPH (23% activity compared to cinnamyl alcohol); 3-methyl-1-butanol + NADP+ <=> 3-methylbutanal + NADPH (40% activity compared to cinnamyl alcohol); 3-methylbutanal + NADPH <=> 3-methyl-1-butanol + NADP+ (79% activity compared to cinnamaldehyde); 3-methylbutanal + NADPH + H+ <=> 3-methyl-1-butanol + NADP+ (84% of activity with cinnamaldehyde); 3-methylbutanol + NADP+ <=> 3-methylbutanal + NADPH (15% of activity with cinnamyl alcohol); anisaldehyde + NADPH <=> 4-methoxybenzyl alcohol + NADP+ (72% of activity with cinnamaldehyde); anisaldehyde + NADPH <=> 4-methoxybenzyl alcohol + NADP+ (83% activity compared to cinnamaldehyde); benzaldehyde + NADPH <=> benzyl alcohol + NADP+ (45% activity compared to cinnamaldehyde); benzaldehyde + NADPH <=> benzyl alcohol + NADP+ (72% of activity with cinnamaldehyde); benzyl alcohol + NADP+ <=> benzaldehyde + NADPH (45% of activity with cinnamyl alcohol); benzyl alcohol + NADP+ <=> benzaldehyde + NADPH (78% activity compared to cinnamyl alcohol); butanal + NADPH + H+ <=> 1-butanol + NADP+ (19% activity compared to cinnamaldehyde); butanal + NADPH + H+ <=> 1-butanol + NADP+ (57% of activity with cinnamaldehyde); butane-1,2-diol + NADP+ <=> butanal-2-ol + NADPH (2% activity compared to cinnamyl alcohol); butane-1,3-diol + NADP+ <=> butanal-3-ol + NADPH (5% activity compared to cinnamyl alcohol); butane-1,4-diol + NADP+ <=> butanal-4-ol + NADPH (8% activity compared to cinnamyl alcohol); butanol + NADP+ <=> butanal + NADPH (24% of activity with cinnamyl alcohol); cinnamaldehyde + NADPH <=> cinnamyl alcohol + NADP+; cinnamyl alcohol + NADP+ <=> cinnamaldehyde + NADPH; coniferaldehyde + NADPH <=> coniferyl alcohol + NADP+ (10% of activity with cinnamaldehyde); coniferaldehyde + NADPH <=> coniferyl alcohol + NADP+ (15% activity compared to cinnamaldehyde); coniferyl alcohol + NADP+ <=> coniferylaldehyde + NADPH + H+ (27% of activity with cinnamyl alcohol); coniferyl alcohol + NADP+ <=> coniferaldehyde + NADPH + H+ (7% activity compared to cinnamyl alcohol); ethanol + NADP+ <=> acetaldehyde + NADPH + H+ (2% activity compared to cinnamyl alcohol); ethanol + NADP+ <=> acetaldehyde + NADPH + H+ (4% of activity with cinnamyl alcohol); furfural + NADPH <=> furfuryl alcohol + NADP+ (27% of activity with cinnamaldehyde); furfural + NADPH <=> furfuryl alcohol + NADP+ (54% activity compared to cinnamaldehyde); heptanal + NADPH <=> 1-heptanol + NADP+ (86% activity compared to cinnamaldehyde)
Substrates and products: heptanal + NADPH <=> 1-heptanol + NADP+ (88% of activity with cinnamaldehyde); hexanal + NADPH + H+ <=> 1-hexanol + NADP+ (88% activity compared to cinnamaldehyde); hexanal + NADPH + H+ <=> 1-hexanol + NADP+ (89% of activity with cinnamaldehyde); hexanol + NADP+ <=> hexanal + NADPH (154% of activity with cinnamyl alcohol); no subbstrate: acetone, methylglyoxal, cyclohexanone; octanal + NADPH + H+ <=> 1-octanol + NADP+ (59% activity compared to cinnamaldehyde); octanal + NADPH + H+ <=> 1-octanol + NADP+ (84% of activity with cinnamaldehyde); octanol + NADP+ <=> octanal + NADPH (52% of activity with cinnamyl alcohol); pentanal + NADPH <=> 1-pentanol + NADP+ (109% of activity with cinnamaldehyde); pentanal + NADPH <=> 1-pentanol + NADP+ (153% activity compared to cinnamaldehyde); pentanol + NADP+ <=> pentanal + NADPH (89% of activity with cinnamyl alcohol); phenylacetaldehyde + NADPH + H+ <=> 2-phenylethanol + NADP+ (90% activity compared to cinnamaldehyde); propanal + NADPH + H+ <=> 1-propanol + NADP+ (21% of activity with cinnamaldehyde); propanal + NADPH + H+ <=> 1-propanol + NADP+ (24% activity compared to cinnamaldehyde); propanol + NADP+ <=> propanal + NADPH (7% of activity with cinnamyl alcohol); sinapaldehyde + NADPH + H+ <=> sinapyl alcohol + NADP+ (3% of activity with cinnamaldehyde); trans-2-nonenal + NADPH <=> trans-2-nonen-1-ol + NADP+ (33% activity compared to cinnamaldehyde); trans-2-nonenal + NADPH <=> trans-2-nonenol + NADP+ (39% of activity with cinnamaldehyde); vanillin + NADPH <=> 4-hydroxy-3-methoxybenzyl alcohol + NADP+ (57% of activity with cinnamaldehyde); vanillin + NADPH <=> 4-hydroxy-3-methoxybenzyl alcohol + NADP+ (84% activity compared to cinnamaldehyde); veratraldehyde + NADPH <=> 3,4-dimethoxybenzyl alcohol + NADP+ (79% activity compared to cinnamaldehyde); veratraldehyde + NADPH <=> 3,4-dimethoxybenzyl alcohol + NADP+ (82% of activity with cinnamaldehyde)
KM: 0.011 mM for NADPH (pH 7.0, 25°C); 0.013 mM for NADP+ (pH 10.0, 25°C); 0.029 mM for NADPH (pH 7.0, 25°C); 0.043 mM for cinnamaldehyde (pH 7.0, 25°C); 0.048 mM for 3-Methylbutanal (pH 7.0, 25°C); 0.049 mM for pentanal (pH 7.0, 25°C); 0.058 mM for veratraldehyde (pH 7.0, 25°C); 0.06 mM for pentanal (pH 7.0, 25°C); 0.061 mM for NADP+ (pH 10.0, 25°C); 0.073 mM for veratraldehyde (pH 7.0, 25°C); 0.08 mM for cinnamyl alcohol (pH 10.0, 25°C); 0.11 mM for cinnamyl alcohol (pH 7.0, 25°C); 0.129 mM for 3-Methylbutanal (pH 7.0, 25°C); 0.152 mM for hexanal (pH 7.0, 25°C); 0.172 mM for cinnamaldehyde (pH 7.0, 25°C); 0.436 mM for cinnamyl alcohol (pH 7.0, 25°C); 0.7 mM for cinnamyl alcohol (pH 10.0, 25°C); 0.99 mM for 1-Pentanol (pH 10.0, 25°C); 1.61 mM for 3-methyl-1-butanol (pH 10.0, 25°C); 2.2 mM for Phenylethanol (pH 10.0, 25°C); 4.6 mM for 3-methyl-1-butanol (pH 7.0, 25°C); 9.1 mM for Hexanol (pH 7.0, 25°C)
kcat: 10.7 s-1 for Hexanol (pH 7.0, 25°C); 14.8 s-1 for cinnamyl alcohol (pH 7.0, 25°C); 70 s-1 for cinnamyl alcohol (pH 10.0, 25°C); 173 s-1 for 3-methyl-1-butanol (pH 7.0, 25°C); 263 s-1 for veratraldehyde (pH 7.0, 25°C); 296 s-1 for 3-Methylbutanal (pH 7.0, 25°C); 307 s-1 for cinnamaldehyde (pH 7.0, 25°C); 359 s-1 for hexanal (pH 7.0, 25°C); 378 s-1 for pentanal (pH 7.0, 25°C); 918 s-1 for 1-Pentanol (pH 10.0, 25°C); 1132 s-1 for Phenylethanol (pH 10.0, 25°C); 1622 s-1 for cinnamyl alcohol (pH 7.0, 25°C); 2866 s-1 for 3-methyl-1-butanol (pH 10.0, 25°C); 3404 s-1 for cinnamyl alcohol (pH 10.0, 25°C); 6000 s-1 for veratraldehyde (pH 7.0, 25°C); 7913 s-1 for cinnamaldehyde (pH 7.0, 25°C); 9581 s-1 for 3-Methylbutanal (pH 7.0, 25°C); 11920 s-1 for pentanal (pH 7.0, 25°C)
Specific activity: 90 µmol/min/mg (pH 7.0, 25°C); 183 µmol/min/mg (25°C, pH 7.0)
Variants: gene deletion mutant and combined gene deletion mutant lacking both ADH and ADH7, both are viable and show similar growth curves as wild-type
Subunits: dimer (2 * 40000, SDS-PAGE)
Molecular weight: 40000 Da (2 * 40000, SDS-PAGE); 71000 Da (gel filtration); 81000 Da (gel filtration)
pH optimum: 7 (optimum for reduction reaction, assay of reduction and oxidation at)
pH range: 6-11 (oxidation reaction, increasing activity from pH 6.0 to 11.0)
pI: 4.9 (isoelectric focusing); 6 (and 6.2, isoelectric focusing); 6 (and 6.4, isoelectric focusing)
Storage: -20°C, 20% v/v glycerol, stable for at least one month

Brisdelli, F.; Saliola, M.; Pascarella, S.; Luzi, C.; Franceschini, N.; Falcone, C.; Martini, F.; Bozzi, A. Kinetic properties of native and mutagenized isoforms of mitochondrial alcohol dehydrogenase III purified from Kluyveromyces lactis (2004), Biochimie, 86, 705-712.
Organisms: Kluyveromyces lactis
Substrates and products: acetaldehyde + NADH + H+ <=> ethanol + NAD+; acetaldehyde + NADPH + H+ <=> ethanol + NADP+; benzaldehyde + NADPH <=> benzyl alcohol + NADP+ (8% of activity with acetaldehyde); butanal + NADPH + H+ <=> 1-butanol + NADP+ (47% of activity with acetaldehyde); butanol + NADP+ <=> butanal + NADPH (68% of activity with ethanol); cinnamaldehyde + NADPH <=> cinnamic alcohol + NADP+ (5% of activity with acetaldehyde); cyclohexancarbaldehye + NADPH <=> cyclohexanol + NADP+ (3% of activity with acetaldehyde); cyclohexanol + NADP+ <=> cyclohexanone + NADPH + H+ (14% of activity with ethanol); ethanol + NAD+ <=> acetaldehyde + NADH + H+; ethanol + NADP+ <=> acetaldehyde + NADPH + H+; formaldehyde + NADPH => methanol + NADP+ (6% of activity with acetaldehyde); glutaraldehyde + NADPH <=> ? + NADP+ (5% of activity with acetaldehyde); hexanol + NADP+ <=> hexanal + NADPH (60% of activity with ethanol); isoamyl alcohol + NADP+ <=> 3-methylbutanol + NADPH (18% of activity with ethanol); isopentanol + NADP+ <=> 3-methylbutanal + NADPH + H+ (9% of activity with ethanol); isopropanol + NADP+ <=> acetone + NADPH (2% of activity with ethanol); no substrate: methanol, 2-mercaptoethanol; pentanol + NADP+ <=> pentanal + NADPH (75% of activity with ethanol); propanal + NADPH + H+ <=> 1-propanol + NADP+ (49% of activity with acetaldehyde); propanol + NADP+ <=> propanal + NADPH (70% of activity with ethanol); salicylaldehyde + NADPH <=> salicylalcohol + NADP+ (1% of activity with acetaldehyde)
KM: 0.025 mM for NADH (pH 8.0, 25°C, wild-type); 0.025 mM for NADH (wild type enzyme, at 25°C, pH not specified in the publication); 0.045 mM for NADH (pH 8.0, 25°C, mutant G225A); 0.045 mM for NADH (mutant enzyme G225A, at 25°C, pH not specified in the publication); 0.05 mM for NADPH (pH 8.0, 25°C, mutant G225A/A274F); 0.06 mM for NADH (pH 8.0, 25°C, mutant G225A/A274F); 0.06 mM for NADH (mutant enzyme G225A/A274F, at 25°C, pH not specified in the publication); 0.07 mM for NADH (pH 8.0, 25°C, mutant A274F); 0.07 mM for NADH (mutant enzyme A274F, at 25°C, pH not specified in the publication); 0.21 mM for NADPH (pH 8.0, 25°C, wild-type); 0.22 mM for acetaldehyde (pH 8.0, 25°C, mutant G225A/A274F); 0.37 mM for NADPH (pH 8.0, 25°C, mutant A274F); 0.37 mM for NADPH (pH 8.0, 25°C, mutant G225A); 0.39 mM for NAD+ (pH 8.0, 25°C, wild-type); 0.39 mM for NAD+ (wild type enzyme, at 25°C, pH not specified in the publication); 0.5 mM for ethanol (pH 8.0, 25°C, wild-type); 0.57 mM for NAD+ (pH 8.0, 25°C, mutant G225A/A274F); 0.57 mM for NAD+ (mutant enzyme G225A/A274F, at 25°C, pH not specified in the publication); 0.74 mM for ethanol (pH 8.0, 25°C, mutant G225A); 0.85 mM for ethanol (pH 8.0, 25°C, mutant G225A/A274F); 0.98 mM for NAD+ (pH 8.0, 25°C, mutant A274F); 0.98 mM for NAD+ (mutant enzyme A274F, at 25°C, pH not specified in the publication); 1 mM for NAD+ (pH 8.0, 25°C, mutant G225A); 1 mM for NAD+ (mutant enzyme G225A, at 25°C, pH not specified in the publication); 1.02 mM for ethanol (pH 8.0, 25°C, mutant A274F); 1.58 mM for acetaldehyde (pH 8.0, 25°C, mutant A274F); 2.1 mM for acetaldehyde (pH 8.0, 25°C, mutant G225A); 2.33 mM for acetaldehyde (pH 8.0, 25°C, wild-type); 2.64 mM for NADP+ (pH 8.0, 25°C, wild-type); 2.77 mM for NADP+ (pH 8.0, 25°C, mutant G225A); 5.5 mM for NADP+ (pH 8.0, 25°C, mutant G225A/A274F); 6.21 mM for NADP+ (pH 8.0, 25°C, mutant A274F)
Localisation: mitochondrion

Weckbecker, A.; Hummel, W. Improved synthesis of chiral alcohols with Escherichia coli cells co-expressing pyridine nucleotide transhydrogenase, NADP(+)-dependent alcohol dehydrogenase and NAD(+)-dependent formate dehydrogenase (2004), Biotechnol. Lett., 26, 1739-1744.
Organisms: Lentilactobacillus kefiri
Substrates and products: acetophenone + NADPH + H+ -> (R)-1-phenylethanol + NADP+ (catalysed by Escherichia coli coexpressing enzyme with NAD+-dependent formate dehydrogenase and pyridine nucleotide transhydrogenase genes pnta and pntb)
Application: synthesis (conversion of prochiral ketones to chiral alcohols by Escherichia coli coexpressing enzyme with NAD+-dependent formate dehydrogenase and pyridine nucleotide transhydrogenase genes pnta and pntb, conversion of 66% acetophenone to (R)-phenylethanol over 12 h)

Munir, I.; Nakazawa, M.; Harano, K.; Yamaji, R.; Inui, H.; Miyatake, K.; Nakano, Y. Occurrence of a novel NADP(+)-linked alcohol dehydrogenase in Euglena gracilis (2002), Comp. Biochem. Physiol. B, 132, 535-540.
Organisms: Euglena gracilis
Substrates and products: 1-butanol + NADP+ <=> butanal + NADPH (25% of activity with 1-hexanol); 1-hexanol + NADP+ <=> hexanal + NADPH; 1-octanol + NADP+ <=> octanal + NADPH (31% of activity with 1-hexanol); 1-pentanol + NADP+ <=> pentanal + NADPH (58% of activity with 1-hexanol)
KM: 6.79 mM for 1-Hexanol (pH 8.8, 30°C); 46.7 mM for NADP+ (pH 8.8, 30°C)
pH range: 8.8-9 (oxidation reaction)
Thermal stability: 30 °C (10 min, 67% residual activity); 50 °C (10 min, complete loss of activity)
Storage: 4°C, extremely unstable, 20% ethylene glycol stabilizes

Niefind, K.; Muller, J.; Riebel, B.; Hummel, W.; Schomburg, D. The crystal structure of R-specific alcohol dehydrogenase from Lactobacillus brevis suggests the structural basis of its metal dependency (2003), J. Mol. Biol., 327, 317-328.
Organisms: Levilactobacillus brevis
Substrates and products: acetophenone + NADPH + H+ -> 1-phenylethanol + NADP+; specific for R-stereoisomers of alcohols
Metals and ions: Mg2+ (required, two ions per enzyme tetramer)
Inhibitors (-): EDTA (0.5 mM, about 15% residual activity)
Subunits: tetramer (crystallization data)
Crystal structure: modelling of NADPH and acetophenone into the active site

Rosell, A.; Valencia, E.; Pares, X.; Fita, I.; Farres, J.; Ochoa, W.F. Crystal structure of the vertebrate NADP(H)-dependent alcohol dehydrogenase (ADH8) (2003), J. Mol. Biol., 330, 75-85.
Organisms: Pelophylax perezi
Crystal structure: in presence and absence of NADP+, structural features of an independent ADH class

Sulzenbacher, G.; Alvarez, K.; Van Den Heuvel, R.H.; Versluis, C.; Spinelli, S.; Campanacci, V.; Valencia, C.; Cambillau, C.; Eklund, H.; Tegoni, M. Crystal structure of E. coli alcohol dehydrogenase YqhD: evidence of a covalently modified NADP coenzyme (2004), J. Mol. Biol., 342, 489-502.
Organisms: Escherichia coli
Substrates and products: preference for alcohols longer than C3
Cofactors: NADP+
Metals and ions: Zn2+ (one atom per active site)
Subunits: dimer (crystallization data, each monomer is composed of two domains)

Montesano, M.; Hyytiainen, H.; Wettstein, R.; Palva, E.T. A novel potato defence-related alcohol:NADP+ oxidoreductase induced in response to Erwinia carotovora (2003), Plant Mol. Biol., 52, 177-189.
Organisms: Solanum tuberosum
Substrates and products: 2-methoxybenzaldehyde + NADPH + H+ -> 2-methoxybenzyl alcohol + NADP+; 4-hydroxybenzaldehyde + NADPH + H+ -> 4-hydroxybenzyl alcohol + NADP+; 4-methoxybenzaldehyde + NADPH + H+ -> 4-methoxybenzyl alcohol + NADP+; hexanal + NADPH + H+ -> n-hexanol + NADP+; preference for aromatic and alphatic aldehydes; salicylaldehyde + NADPH -> salicylic alcohol + NADP+; trans-2-hexenal + NADPH -> trans-2-hexen-1-ol + NADP+
KM: 4.8 mM for 2-Methoxybenzaldehyde (pH 6.5, 30°C); 5.5 mM for hexanal (pH 6.5, 30°C); 6.9 mM for Salicylaldehyde (pH 6.5, 30°C); 21.8 mM for 4-hydroxybenzaldehyde (pH 6.5, 30°C); 24.1 mM for 4-methoxybenzaldehyde (pH 6.5, 30°C); 27.1 mM for trans-2-hexenal (pH 6.5, 30°C)
pH optimum: 6.5 (reduction reaction, assay at); 8.8 (oxidation reaction, assay at)

Barski, O.A.; Papusha, V.Z.; Ivanova, M.M.; Rudman, D.M.; Finegold, M.J. Developmental expression and function of aldehyde reductase in proximal tubules of the kidney (2005), Am. J. Physiol. Renal Physiol., 289, F200-F207.
Organisms: Mus musculus, Mus musculus C57BL/6
Natural substrates and products: glucuronate + NADPH -> ? [Mus musculus, Mus musculus C57BL/6]; glucuronate + NADPH + H+ -> ? [Mus musculus, Mus musculus C57BL/6]
Substrates and products: D-glucuronate + NADPH -> ? (0.1 M phosphat buffer, pH 7.0) [Mus musculus, Mus musculus C57BL/6]; D-glucuronate + NADPH + H+ -> ? (0.1 M phosphate buffer, pH 7.0) [Mus musculus, Mus musculus C57BL/6]
Cofactors: NADPH [Mus musculus]
Inhibitors (-): AL-1576 (0.5 microM, (10 x KI), 13fold higher affinity for aldehyde reductase than for aldose reductase; 0.5 microM, (10 x KI), 13fold higher affinity for aldehyde reductase than for aldose reductase, reversible) [Mus musculus]
Ki: for AL-1576 [Mus musculus]
Specific activity: 10fold higher enzymatic activity observed in kidney compared with other tissues, enzyme activity depends on the human´s age [Mus musculus]; 10fold higher enzymatic activity observed in kindney compare with other tissues, enzyme activity depends on the animals age, activity approaches a plateau by day 35 and does not differ between male and female mice [Mus musculus]
Localisation: apical plasma membrane (proximal tubules, high concentration) [Mus musculus]; cytosol (low concentration) [Mus musculus]; membrane (proximal tubules) [Mus musculus]
Source tissue: intestine [Mus musculus]; kidney (fetal kidney, 10fold higher enzymatic activity observed compared with other tissues) [Mus musculus]; kidney cortex (represents as much as 1% of total cytosolic protein in the kidney) [Mus musculus]; liver [Mus musculus]; stomach [Mus musculus]
pH optimum: 7 (assay pH) [Mus musculus]
pH range: 7 (assay pH) [Mus musculus]

Fossati, E.; Polentini, F.; Carrea, G.; Riva, S. Exploitation of the alcohol dehydrogenase-acetone NADP-regeneration system for the enzymatic preparative-scale production of 12-ketochenodeoxycholic acid (2006), Biotechnol. Bioeng., 93, 1216-1220.
Organisms: Levilactobacillus brevis, Thermoanaerobacter brockii
Natural substrates and products: 2-propanol + NADP+ <=> acetone + NADPH [Levilactobacillus brevis, Thermoanaerobacter brockii]
Cofactors: NADP+ (dependent on) [Levilactobacillus brevis, Thermoanaerobacter brockii]; NADPH (dependent on) [Levilactobacillus brevis, Thermoanaerobacter brockii]
Inhibitors (-): 12-ketochenodeoxycholic acid (inhibition of the ADH from Lactobacillus brevis by bile acids, acetone prevents partially) [Levilactobacillus brevis]; acetone (at high concentrations of e.g. 3.4 M) [Levilactobacillus brevis, Thermoanaerobacter brockii]; cholic acid (inhibition of the ADH from Lactobacillus brevis by bile acids, acetone prevents partially) [Levilactobacillus brevis]
Source tissue: commercial preparation [Levilactobacillus brevis, Thermoanaerobacter brockii]
Variants: evaluation of a dehydrogenase-acetone NADP-regeneration system for the enzymatic preparative-scale production of 12-ketochenodeoxycholic acid, overview [Levilactobacillus brevis, Thermoanaerobacter brockii]
pH optimum: 8 (assay at) [Levilactobacillus brevis, Thermoanaerobacter brockii]
Temperature optimum: 22 °C (assay at room temperature) [Levilactobacillus brevis, Thermoanaerobacter brockii]
Storage: 1 unit of ADH dissolved in 0.5 ml of 0.1 M potassium phosphate buffer, pH 8.0, containing 4% w/v cholic acid 100 mM, 100 mM NADP+, 1 mM dithiothreitol, and 10% or 25% v/v acetone, 23 days, 51% and 46% residual activity, respectively [Levilactobacillus brevis]; 1 unit of ADH dissolved in 0.5 ml of 0.1 M potassium phosphate buffer, pH 8.0, containing 4% w/v cholic acid 100 mM, 100 mM NADP+, 1 mM dithiothreitol, and 10% or 25% v/v acetone, 23 days, quite stable [Thermoanaerobacter brockii]
Application: analysis (the enzyme is utilized in a dehydrogenase-acetone NADP-regeneration system for the enzymatic preparative-scale production of 12-ketochenodeoxycholic acid, overview) [Levilactobacillus brevis, Thermoanaerobacter brockii]

Findrik, Z.; Vasic-Racki, D.; Luetz, S.; Daussmann, T.; Wandrey, C. Kinetic modeling of acetophenone reduction catalyzed by alcohol dehydrogenase from Thermoanaerobacter sp. (2005), Biotechnol. Lett., 27, 1087-1095.
Organisms: Thermoanaerobacter sp.
Substrates and products: 2-propanol + NADP+ <=> acetone + NADPH + H+; acetophenone + NADPH + H+ <=> (S)-1-phenylethanol + NADP+
Cofactors: NADP+; NADPH
KM: 0.004 mM for NADPH; 0.007 mM for NADP+; 0.034 mM for acetophenone; 0.112 mM for (S)-1-phenylethanol; 0.408 mM for 2-propanol; 1.091 mM for acetone
Stability: stable in the batch reactor

El-Kabbani, O.; Carbone, V.; Darmanin, C.; Oka, M.; Mitschler, A.; Podjarny, A.; Schulze-Briese, C.; Chung, R.P. Structure of aldehyde reductase holoenzyme in complex with the potent aldose reductase inhibitor fidarestat: implications for inhibitor binding and selectivity (2005), J. Med. Chem., 48, 5536-5542.
Organisms: Sus scrofa
Substrates and products: DL-glyceraldehyde + NADPH + H+ -> glycerol + NADP+
Cofactors: NADPH
Inhibitors (-): fidarestat (interaction with the residues Tyr50, His113, Trp114 and Pro301); sorbinil
Source tissue: kidney
Crystal structure: hanging drop method, with NADPH, ammonium sulfate, Tris HCl-buffer, pH 8.1, buffer C, maximum side: 0.3 mm x 0.1 mm x 0,1 mm after 1 week

Ernst, M.; Kaup, B.; Mueller, M.; Bringer-Meyer, S.; Sahm, H. Enatioselective reduction of carbonyl compounds by whole-cell biotransformation, combining a formate dehydrogenase and (R)-specific alcohol dehydrogenase (2005), Appl. Microbiol. Biotechnol., 66, 629-634.
Organisms: Levilactobacillus brevis
Substrates and products: methyl acetoacetate + NADH + H+ -> methyl (R)-3-hydroxy-butanoate + NAD+; methyl acetoacetate + NADPH + H+ -> methyl (R)-3-hydroxy-butanoate + NADP+
Cofactors: NADH (maximal activity with 0.7 micromol/min/mg); NADPH (maximal activity with 6.5 micromol/min/mg)
Specific activity: 0.7 µmol/min/mg (coexpression of formate dehydrogenase and alcohol dehydrogenase reducing methyl acetoacetate to methyl (R)-3-hydroxy butanoate with NADH, photometrically at 340 nm in a mixture of 10mM methyl acetoacetate, 250 microM NADH, 1 mM MgCl2, in 100 mM potassium phosphate buffer, pH 6.0); 1.3 µmol/min/mg (coexpression of formate dehydrogenase and alcohol dehydrogenase, reducing methyl acetoacetate to methyl (R)-3-hydroxy butanoate with NADPH, photometrically at 340 nm in a mixture of 10 mM methyl acetoacetate, 250 microM NADPH, 1 mM MgCl2, in 100 mM potassium phosphate buffer, pH 6.0); 6.5 µmol/min/mg (coexpression of formate dehydrogenase and alcohol dehydrogenase, reducing methyl acetoacetate to methyl (R)-3-hydroxy butanoate with NADPH, photometrically at 340 nm in a mixture of 10 mM methyl acetoacetate, 250 microM NADPH, 1 mM MgCl2, in 100 mM potassium phosphate buffer, pH 6.0); 8.1 µmol/min/mg (cell-free protein)
pH optimum: 6 (assay pH)
Cloning: expressed in Escherichia coli BL21 Star, 27°C, Lb-medium, carbenicillin, kanamycin, plasmid pBtacLB-ADH + pBBR1MCS2fdh, 130rpm

Schracke, N.H.; Linne, U.; Christoph Mahlert, C.; Marahiel, M.A. Synthesis of linear gramicidin requires the cooperation of two independent reductases (2005), Biochemistry, 44, 8507-8513.
Organisms: Brevibacillus brevis
Natural substrates and products: Ac-D-Leu-L-Trp-D-Leu-L-Trp-Gly-S-CoA + NADPH + H+ -> ?
Substrates and products: Ac-D-Leu-D-Trp-D-Leu-D-Trp-Gly + NADH + H+ -> Ac-D-Leu-D-Trp-D-Leu-D-Trp-Gly-al + NAD+ + H2O; Ac-D-Leu-D-Trp-D-Leu-D-Trp-Gly-al + NADPH + H+ -> Ac-D-Leu-D-Trp-D-Leu-D-Trp-Gly-ol + NADP+; Ac-D-Leu-L-Trp-D-Leu-L-Trp-D-Ala + NADH + H+ -> Ac-D-Leu-L-Trp-D-Leu-L-Trp-D-Ala-al + NAD+ + H2O; Ac-D-Leu-L-Trp-D-Leu-L-Trp-D-Ala-al + NADPH + H+ -> Ac-D-Leu-L-Trp-D-Leu-L-Trp-D-Ala-ol + NADP+; Ac-D-Leu-L-Trp-D-Leu-L-Trp-Gly + NADH + H+ -> Ac-D-Leu-L-Trp-D-Leu-L-Trp-Gly-al + NAD+ + H2O; Ac-D-Leu-L-Trp-D-Leu-L-Trp-Gly-al + NADPH + H+ -> Ac-D-Leu-L-Trp-D-Leu-L-Trp-Gly-ol + NADP+; Ac-D-Leu-L-Trp-D-Leu-L-Trp-L-Ala + NADH + H+ -> Ac-D-Leu-L-Trp-D-Leu-L-Trp-L-Ala-al + NAD+ + H2O; Ac-D-Leu-L-Trp-D-Leu-L-Trp-L-Ala-al + NADPH + H+ -> Ac-D-Leu-L-Trp-D-Leu-L-Trp-L-Ala-ol + NADP+; Ac-D-Leu-L-Trp-D-Leu-L-Trp-L-Asp + NADH + H+ -> Ac-D-Leu-L-Trp-D-Leu-L-Trp-L-Asp-al + NAD+ + H2O; Ac-D-Leu-L-Trp-D-Leu-L-Trp-L-Asp-al + NADPH + H+ -> Ac-D-Leu-L-Trp-D-Leu-L-Trp-L-Asp-ol + NADP+; Ac-D-Leu-L-Trp-D-Leu-L-Trp-L-Leu- + NADH + H+ -> Ac-D-Leu-L-Trp-D-Leu-L-Trp-L-Leu-al + NAD+ + H2O; Ac-D-Leu-L-Trp-D-Leu-L-Trp-L-Leu-al + NADPH + H+ -> Ac-D-Leu-L-Trp-D-Leu-L-Trp-L-Leu-ol + NADP+; Ac-D-Leu-L-Trp-D-Leu-L-Trp-L-Lys + NADH + H+ -> Ac-D-Leu-L-Trp-D-Leu-L-Trp-L-Lys-al + NAD+ + H2O; Ac-D-Leu-L-Trp-D-Leu-L-Trp-L-Lys-al + NADPH + H+ -> Ac-D-Leu-L-Trp-D-Leu-L-Trp-L-Lys-ol + NADP+; Ac-D-Leu-L-Trp-D-Leu-L-Trp-L-Phe + NADH + H+ -> Ac-D-Leu-L-Trp-D-Leu-L-Trp-L-Phe-al + NAD+ + H2O; Ac-D-Leu-L-Trp-D-Leu-L-Trp-L-Phe-al + NADPH + H+ -> Ac-D-Leu-L-Trp-D-Leu-L-Trp-L-Phe-ol + NADP+; Ac-L-Leu-L-Trp-L-Leu-L-Trp-Gly- + NADH + H+ -> Ac-L-Leu-L-Trp-L-Leu-L-Trp-Gly-al + NAD+ + H2O; Ac-L-Leu-L-Trp-L-Leu-L-Trp-Gly-al + NADPH + H+ -> Ac-L-Leu-L-Trp-L-Leu-L-Trp-Gly-ol + NADP+
Cofactors: NADH; NADPH
Cloning: Escherichia coli BL21, LB-medium, supplied with kanamycin (0,05 mg/L final concentration)

Enzyme: EC 1.1.1.2: alcohol dehydrogenase (NADP+).
Reyes 1977, Protein: rat
Cash 1979, Protein: human [Homo sapiens]; rat [Rattus norvegicus]
Worrall 1986, Protein: ox
Das 1988, Protein: bovine
Das 1988, Names used: L-hexonate dehydrogenase
Tanimoto 1991, Protein: human
Takahashi 1986, Names used: NADPH-cytochrome c reductase [Rattus norvegicus]
Valencia 2003, Names used: ScADHVI [Saccharomyces cerevisiae, Pelophylax perezi]
King 2003, Protein: formerly Thermoanaerobium brockii
Larroy 2002, Protein: ADH7
Brisdelli 2004, Protein: ADH3 (P49384)
Weckbecker 2004, Protein: recombinant enzyme expressed in Escherichia coli
Munir 2002, Protein: growth on 1-hexanol, induction of enzyme
Niefind 2003, Names used: LB-RADH
Montesano 2003, Protein: defense related alcohol dehydrogenase, activated in wounded plants and plants treated with culture-filtrate from Erwinia carotovora, recombinant enzyme expressed in Escherichia coli
Montesano 2003, Names used: DRD
Barski 2005, Protein: Akr1a1 (Q9JII6) (Akr1a1 (Q9JII6): C57BL/6) [Mus musculus]; Akr1a1 (Q9JII6) (C57BL/6) [Mus musculus C57BL/6]
Barski 2005, Names used: AKR1A1 [Mus musculus]
Fossati 2006, Names used: ADH [Levilactobacillus brevis, Thermoanaerobacter brockii]
El-Kabbani 2005, Names used: ALR1
Schracke 2005, Protein: ATCC 8185